Curated chemical-gene interactions, Comparative Toxicogenomics Database (part 1 of 3)
Organism: Homo sapiens

The compound results in increased expression of mRNA:
- A1BG, ABCG4, ABHD1, ABHD14B, ADM2, AKNA, ALDH6A1, ALDOC, ALKBH7, AMHR2, AMOT, ANK3, ANKMY2, ANKRD12, ANKRD13C-DT, ANKRD34A, ANXA2R, ANXA4, ARHGDIB, ARMCX1, ARRDC2, ATCAY, ATOSB, ATP2A3, AVPI1, B3GNT7, B3GNT9, BBS2, BCL3, BCL6, BCL6B, BCORL1, BET1L, BGN, BHLHE40, BMF, BORCS6, BTG2, BTN3A1, BTN3A2, C16orf86, C17orf113, C1QL4, CACNA1E, CACNA1H, CACNG1, CAMK2A, CAMSAP3, CAPS, CASP9, CBX4, CCDC188, CCNG2, CCR10, CD27, CD55, CD68, CDC42EP1, CDH4, CDHR1, CDKL3, CEBPB, CELF6, CFAP263, CFAP70, CGB1, CHAC1, CHRNB1, CHST8, CISH, CLEC11A, CLIP2, CLIP3, CLSTN3, CNBD2, CNN1, CNN2, COL6A2, COX8C, CPSF1P1, CRB2, CREBRF, CRYBB1, CRYL1, CTNNBIP1, CYP27A1, DACT3, DBP, DDAH2, DDIT4, DDR1, DGKB, DHRS3, DLG4, DNAJC22, DQX1, DRD4, DUSP4, DUSP8, DUSP9, DYRK1B, EBF4, EFNA1, EFNA3, EFNB3, EIF4A2, ELF1, ELFN1, EML2, ENG, EPHA8, ETHE1, EVA1B, F10, F12, FAM131C, FAM135B, FAM221A, FAM43A, FAM43B, FBXO2, FBXO48, FCHO1, FCRLB, FGD1, FGF19, FGFR4, FMN1, FNDC10, FNDC4, FOXL1, FOXO4, FOXO6, FRAT2, FRZB, FSTL3, FZD2, GAB2, GABARAPL1, GABRA4, GABRB1, GADD45B, GARIN1A, GATA5, GDF15, GDPD5, GID4, GLIS1, GLIS2, GNG7 (PMID 36318118)
- GOLGA2, GP1BB, GPC2, GPR153, GPRC5C, GRIK5, GRIN2D, GRIP2, GTF2H4, GXYLT2, H2BC21, HBP1, HDAC5, HELZ2, HHIPL1, HID1, HIVEP2, HMGCL, HMX2, HOGA1, HOMER3, HR, HRH1, HSD17B14, HSD3B1, HSD3B2, HSPA6, HSPB7, HVCN1, ICAM5, ID1, IER5L, IGFBP4, IKZF2, IL17RE, INAFM1, INCA1, INHBE, INPP5J, IQSEC3, IRAK2, IRF2BP2, JADE2, JAK3, JAKMIP3, JDP2, JPH3, JPH4, KBTBD11, KCNF1, KCNN3, KCTD11, KDELR3, KDM5B, KDM6B, KDM7A, KHNYN, KIRREL2, KIZ, KLC4, KLF15, KLF9, KLHDC8A, KLHDC8B, KLHL24, KLHL30, LARP6, LBH, LBX2, LCORL, LENG9, LGALS3, LHPP, LHX6, LINGO1, LMTK3, LONRF1, LOXL3, LPIN3, LRP1, LRP10, LRRC2, LRRC73, LRRC75B, LTBP4, LYRM9, MAGIX, MAPT, MASP1, MAST1, MATN1, MBOAT7, MEF2D, MEIS3, MESP1, METRNL, MGLL, MKNK2, MMP11, MMP15, MRC2, MVP, MXI1, MYCL, MYO18B, MYOM3, MYRF, N4BP2L1, NAA80, NAT16, NATD1, NBR1, NDRG1, NFIX, NFKB2, NFKBIL1, NMRK1, NOTUM, NOVA2, NPAS4, NPR1, NR1D1, NR1D2, NR4A1, NRXN2, NT5M, NTNG2, NUDT18, NUPR2, NXPH4, NYAP1, OAZ3, OCA2, OPCML, OPN3, OR7C1, ORAI3, OTUD1, PAIP2B, PALM, PARD3B, PBX1, PBX2, PBXIP1, PCGF1, PDCD4, PDE4B, PDGFRB, PDLIM4, PDZD7 (PMID 36318118)
- PERCC1, PHF24, PHLDB3, PHYHIP, PIK3IP1, PIM1, PLA2G4C, PLEC, PLEKHA2, PLEKHG4, PNRC1, POLD4, POU3F1, PPARG, PPFIA3, PPIL6, PPP1R12B, PPP1R15A, PRKCD, PRR36, PTGES, PTK2B, PTPRH, R3HDM2, RAB26, RAB3A, RAB3IL1, RAB7B, RAC2, RASA4, RASA4B, RCN3, RCOR2, REEP6, RELB, RGS10, RGS14, RHOBTB1, RILPL1, RIN1, RNF122, RNF215, RNF227, RPL32P29, RPL7AP37, RPS6KA5, RTN4R, RTN4RL1, SAMD11, SATB1, SAXO5, SCAPER, SCNN1D, SCRT1, SCRT2, SDHAF4, SEMA3F, SEMA4A, SEMA6B, SEPTIN5, SETDB2, SH2B2, SHANK3, SHFL, SHISA4, SIX5, SLC16A14, SLC16A2, SLC16A9, SLC17A7, SLC29A4, SLC2A12, SLC2A3, SLC35E2A, SLC43A1, SLC4A3, SLC67A1, SLCO5A1, SMIM10L2A, SMIM14, SMIM45, SMOX, SNAI1, SNCA, SNORC, SOCS2, SOCS3, SOX8, SPEGNB, SPTBN4, ST8SIA4, STAC2, STAT5A, STC2, STMN4, STRC, STX3, SUPT3H, SYT17, SYT3, SYT5, TAMALIN, TBC1D10A, TBC1D17, TBX6, TCP11L2, TDRP, TEAD3, TENT5B, TESMIN, TGFB1I1, THBS4, TMC6, TMEM151B, TMEM187, TMEM231, TMEM256, TMEM42, TMEM45A, TMEM52, TMEM53, TMEM63C, TMEM8B, TMIGD2, TNFSF4, TPPP, TRAPPC9, TRIB3, TRIM67, TRIP10, TRPM4, TSC22D3, TTC9B, TTLL1, TTLL3, TWIST1, UBALD2, ULBP2, UNC93B1, VAMP4, VAT1, VGF, VPS37D, VSIG10L, WIPI1, WNT10A, WNT8B, WTIP, YPEL1, YPEL5 (PMID 36318118)
- ZBTB22, ZBTB41, ZBTB46, ZBTB7B, ZHX3, ZNF135, ZNF157, ZNF18, ZNF25, ZNF277, ZNF296, ZNF467, ZNF581, ZNF841, ZNF853, ZNF862, ZSWIM4 (PMID 36318118)
- ALDOB, ATP5F1A, ATP5F1D, CCND2, COXFA4L2, CREBBP, CSNK1E, CTBP1, CTNNB1, DVL1, DVL3, ENO2, EP300, FOSL1, FZD5, GOT2, LDHA, NDUFC1, NDUFV3, NKD1, PC, PKM, PPARD, PPP2R1A, PRKCQ, TP53, TPI1 (PMID 22576131)
- CELSR3, CFP, COLEC10, CSRNP1, CYP1A2, CYP39A1, EGR1, EPS8L3, RIPOR3, FOSB, HAMP, LCAT, MT1E, MT1F, MT2A, PHLDA1, RAD54L, TCIM, ZFP36, ZIC2 (PMID 28284560)
- AKT1, MTOR, PIK3CA, PTEN (PMID 29843133)
- ALOX12B, ALOX5, BBC3, CDKN1A (PMID 30258081)
- ATF3, ATF4, DDIT3, EIF2AK3 (PMID 26917416)
- CDH1, TIMP2 (PMID 30143678)
- HEY2 (PMID 19160421)

The compound results in decreased expression of mRNA:
- ABCA12, ABCC9, ACTL8, ADAMTS17, ADRA2A, AGBL3, AMMECR1LP1, AP1S3, APLNR, ARGFX, ATPSCKMT, BIRC5, BTBD7, C1orf105, C1QTNF3-AMACR, C8orf48, CABLES2, CCDC68, CCNB3, CCND2, CCNE1, CCNE2, CDH11, CDH6, CDHR2, CDK15, CENPO, CENPU, CHAC2, CHAF1A, CLSPN, CMKLR1, CMPK2, CRLF1, CROT, CXCL12, CYB561, DCAF4L1, DDIAS, DGCR8, DHFR, DKK1, DNAJA1, DNAJA4, DNAJC9, DOCK5, DTL, E2F2, E2F7, EAF2, ECHDC2, EEF1A1P19, EGR1, EXO5, EXOG, FAM13B, FANCB, FASTKD3, FEN1, FIGNL1, FLRT3, GCLM, GCSAML, GDPGP1, GINS1, GINS2, GINS3, GINS4, GLB1L3, GLYATL1, GOSR2, GPR75, GREM2, GSTT2, GTF2H4, GUSBP1, HK3, HOMER1, HS6ST1, HTR1E, INSRR, KCNK13, KCNV1, KIAA1614, KLHL34, LCMT2, LDHA, LGALS8, LIPG, LIX1, LRRC37A11P, LRRC55, LSP1, LY6G5B, MAT2A, MCM10, MCM5, MCM6, ME3, MED31, MINAR2, MRM2, MRPL30, MSANTD7, MTND1P23, MYCN, NAT1, NCOA5, NDOR1, NECTIN3, NFATC2IP, NNAT, NOC2LP1, NOSTRIN, NOX1, NXPH1, NXPH2, OAS1, OR2L3, OR4F17, OTULINL, P2RY6, PCDH19, PCDH20, PCNA, PDK3, PGBD2, PGR, PHB1P6, PHKA2, PI15, PIGW, POLR2J3, PPEF2, PPP1R3B, PRPF8, PRR29, PSEN2, PSMC3IP, PTGER4, PTPRG, PTPRT, RASSF10, RBM45, REP15, RGMA, RGS13, RGS8, RPL13P8, RSPH4A (PMID 36318118)
- RWDD3, SCN7A, SERTAD4, SESTD1, SFXN2, SGPP2, SH3TC2, SLC35D3, SLC6A19, SMC1B, SMN1, SRSF2, SRSF6, STIMATE, SYT9, TCF7, TENT5A, TGFBR3, TIGAR, TIGD3, TLE4, TMEM50B, TUBB1, XIAPP3, XNDC1N, ZNF101, ZNF367, ZNF43, ZNF530, ZNF551, ZNF587B, ZNF611, ZNF66, ZNF703, ZNF718, ZNF730, ZNF736, ZNF789, ZSCAN16, ZWINT (PMID 36318118)
- ACACA, ACSL1, ALDOC, ATP5MC3, ATP5MF, ATP5MG, ATP5PB, ATP6AP1, AXIN2, CCND3, DECR1, DMAC2L, ECHDC1, ECHS1, ENO3, FZD2, FZD9, GSK3B, HADH, NDUFA10, NDUFA7, NDUFA8, NDUFB10, NDUFB6, NDUFS2, NDUFS3, NDUFS7, NDUFS8, PFKM, PPP2CB, PPP2R2B, PPP2R2C, SLC2A1, SLC2A3, WNT2B, WNT3, WNT3A (PMID 22576131)
- ADH4, APOF, ASF1B, AURKB, CCNB1, CDC6, CDCA2, CDCA5, CDCA8, CDKN3, CENPA, E2F8, FAM111B, SACK1D, GTSE1, HMMR, KIF11, KIF20A, KIFC1, MAD2L1, MCM2, MKI67, ORC1, RRM2, TACC3, TK1, TPX2, TRIP13, UHRF1 (PMID 28284560)
- CDC42, MMP2, ROCK1, VEGFA (PMID 29251334)
- FKBP5, KLK3, NKX3-1, UBE2C (PMID 28500234)
- EGF, EGFR, HIF1A (PMID 30779072)
- MMP9, SNAI1, VIM (PMID 30143678)
- CCND1, MYC (PMID 19160421)
- ACTA2 (PMID 34118929)
- CD274 (PMID 35115509)
- E2F1 (PMID 29843133)
- FGF1 (PMID 25174399)
- HAMP (PMID 25633564)
- MME (PMID 29480568)
- S100A4 (PMID 21685359)

The compound results in decreased expression of protein:
- ARAF, BRAF, EGFR, LRP6, RAF1 (PMID 28284560)
- CTSC, CTSD, MME, MMP9, TWIST1 (PMID 29480568)
- CD274, COL1A1, MKI67, WNT1 (PMID 35115509)
- CDK2, CDK4, MCM2, MCM7 (PMID 29031202)
- CASP3, MCL1, XIAP (PMID 20215516)
- CCND1, HES1, MYC (PMID 19160421)
- MMP2, ROCK1, VEGFA (PMID 29251334)
- ACTA2, CDH2 (PMID 34118929)
- ALDH1A1, BIRC5 (PMID 24736023)
- AR, BAX (PMID 28500234)
- BCL2, BCL2L2 (PMID 23894143)
- BCL2L1, STAT3 (PMID 26116531)
- EGF, HIF1A (PMID 30779072)
- FGF1, SNAI2 (PMID 25174399)
- FOXM1, RELA (PMID 27492973)
- SNAI1, VIM (PMID 30143678)
- AXIN2 (PMID 24552774)
- CTNNB1 (PMID 21531761)
- DVL2 (PMID 19772353)
- KLK3 (PMID 25970160)
- MYCN (PMID 36318118)
- PARP1 (PMID 26917416)
- S100A4 (PMID 21685359)

The compound analog results in decreased expression of protein:
- ARAF, BCL2, BCL2L1, BIRC5, BRAF, CCND1, CTNNB1, EGFR, LRP6, RAF1, STAT3 (PMID 28284560)

The compound results in decreased phosphorylation of protein:
- MAPK1, MAPK3, NFKBIA (PMID 26116531)
- POU5F1, STAT3 (PMID 23333246)
- CDC42 (PMID 29251334)
- EGFR (PMID 28426875)
- EIF4EBP1 (PMID 30258081)
- GSK3B (PMID 30143678)
- MTOR (PMID 26703449)
- RPS6KB1 (PMID 27542212)

The compound results in increased expression of protein:
- ATF3, ATF4, DDIT3 (PMID 26917416)
- BAX (PMID 25634333)
- CDH1 (PMID 25174399)
- CYCS (PMID 26703449)
- TP53 (PMID 29031202)

The compound results in decreased activity of protein:
- CYP1A2, CYP2D6, CYP3A4 (PMID 11124226)
- CTNNB1, WNT7A (PMID 25174399)
- NOTCH1 (PMID 19160421)
- TNF (PMID 20215516)

The compound results in increased cleavage of protein:
- AIFM1 (PMID 22576131)
- CASP3 (PMID 21871175)
- CASP8 (PMID 35115509)
- CASP9 (PMID 26703449)
- PARP1 (PMID 24750999)

The compound results in increased expression of protein modified form:
- CASP3, CASP7, CASP9 (PMID 26116531)
- MAP1LC3B (PMID 30258081)
- PARP1 (PMID 28500234)

The compound affects the localization of protein:
- IKBKB, IKBKG, NFKB1 (PMID 26116531)
- CTNNB1 (PMID 35115509)
- FZD1 (PMID 19772353)

The compound analog results in decreased phosphorylation of protein:
- BRAF, MTOR, RAF1, STAT3 (PMID 28284560)

The compound results in increased phosphorylation of protein:
- EIF2S1 (PMID 26917416)
- GSK3B (PMID 35115509)
- JUN (PMID 24750999)

The compound affects the expression of mRNA:
- C6orf47, VASN (PMID 36318118)

The compound results in increased activity of protein:
- CYP1A1 (PMID 12451431)
- CYP2C9 (PMID 11124226)

The compound results in decreased expression of protein alternative form:
- AR (PMID 28500234)

The compound affects the expression of protein:
- BIRC5 (PMID 24552774)

The compound results in increased ubiquitination of protein:
- CTNNB1 (PMID 27492973)

The compound analog results in decreased expression of protein modified form:
- EIF4EBP1 (PMID 28284560)

The compound results in decreased expression of protein modified form:
- EIF4EBP1 (PMID 28284560)

The compound affects the phosphorylation of protein:
- RPS6 (PMID 27542212)

The compound binds to protein:
- TOP2A (PMID 36870549)

Interactions in context:
- the compound inhibits the reaction [TNFSF11 protein results in increased expression of ACP5 mRNA] (PMID 26792726)
- CTNNB1 protein inhibits the reaction [the compound results in decreased expression of ACTA2 protein] (PMID 35115509)
- the compound inhibits the reaction [[Lapatinib results in decreased susceptibility to Lapatinib] which results in increased expression of ACTA2 protein] (PMID 26643609)
- the compound inhibits the reaction [TGFB1 protein results in increased phosphorylation of ACTA2 protein] (PMID 36870549)
- the compound inhibits the reaction [TNF protein results in increased activity of AKT1 protein] (PMID 20215516)
- the compound inhibits the reaction [TNFSF11 protein results in increased phosphorylation of AKT1 protein] (PMID 26792726)
- ALOX12B protein results in decreased susceptibility to the compound (PMID 30258081)
- TP53 gene mutant form inhibits the reaction [the compound results in increased expression of ALOX12B mRNA] (PMID 30258081)
- TP53 protein mutant form inhibits the reaction [the compound results in increased expression of ALOX12B mRNA] (PMID 30258081)
- ALOX5 protein results in decreased susceptibility to the compound (PMID 30258081)
- TP53 gene mutant form inhibits the reaction [the compound results in increased expression of ALOX5 mRNA] (PMID 30258081)
- TP53 protein mutant form inhibits the reaction [the compound results in increased expression of ALOX5 mRNA] (PMID 30258081)
- the compound inhibits the reaction [IL6 protein results in increased expression of APPA mRNA] (PMID 26297436)
- benzyloxycarbonylleucyl-leucyl-leucine aldehyde inhibits the reaction [the compound results in decreased expression of and results in increased degradation of AR protein alternative form] (PMID 24740322)
- bicalutamide promotes the reaction [the compound inhibits the reaction [AR protein binds to KLK3 promoter]] (PMID 28500234)
- bicalutamide promotes the reaction [the compound results in decreased expression of AR protein] (PMID 28500234)
- bicalutamide promotes the reaction [the compound results in decreased expression of AR protein alternative form] (PMID 28500234)
- [enzalutamide co-treated with the compound] results in decreased expression of AR protein (PMID 25970160)
- the compound inhibits the reaction [AR protein alternative form binds to KLK3 promoter] (PMID 24740322, 28500234)
- the compound inhibits the reaction [AR protein alternative form results in decreased susceptibility to enzalutamide] (PMID 24740322)
- the compound inhibits the reaction [AR protein alternative form results in increased expression of KLK3 mRNA] (PMID 28500234)
- the compound inhibits the reaction [AR protein alternative form results in increased expression of KLK3 protein] (PMID 24740322)
- the compound inhibits the reaction [AR protein binds to KLK3 promoter] (PMID 25970160, 28500234)
- [the compound inhibits the reaction [AR protein binds to KLK3 promoter]] which results in decreased expression of KLK3 protein (PMID 25970160)
- the compound inhibits the reaction [Dihydrotestosterone results in increased expression of AR mRNA] (PMID 24740322)
- the compound results in decreased expression of and results in increased degradation of AR protein alternative form (PMID 24740322)
- ATF3 protein affects the reaction [the compound results in increased cleavage of CASP3 protein] (PMID 26917416)
- ATF3 protein affects the reaction [the compound results in increased expression of DDIT3 mRNA] (PMID 26917416)
- ATF3 protein affects the reaction [the compound results in increased expression of EIF2AK3 mRNA] (PMID 26917416)
- the compound inhibits the reaction [TNFSF11 protein results in increased expression of ATP6V0D2 mRNA] (PMID 26792726)
- the compound inhibits the reaction [Lithium Chloride results in increased expression of AXIN2 mRNA] (PMID 24534281)
- [the compound binds to Polyethyleneimine] which results in increased expression of BAD mRNA (PMID 25988281)
- [the compound binds to Polyethyleneimine] which results in increased expression of BAK1 mRNA (PMID 25988281)
- bicalutamide inhibits the reaction [the compound results in decreased expression of BAX protein] (PMID 28500234)
- [the compound binds to Polyethyleneimine] which results in increased expression of BAX mRNA (PMID 25988281)
- [the compound co-treated with bicalutamide] results in increased expression of BAX protein (PMID 28500234)
- TP53 gene mutant form inhibits the reaction [the compound results in increased expression of BBC3 mRNA] (PMID 30258081)
- bicalutamide promotes the reaction [the compound results in decreased expression of BCL2 protein] (PMID 28500234)
- [the compound binds to Polyethyleneimine] which results in decreased expression of BCL2 mRNA (PMID 25988281)
- the compound inhibits the reaction [Erlotinib Hydrochloride results in increased expression of BCL2 protein] (PMID 23894143)
- [the compound inhibits the reaction [Erlotinib Hydrochloride results in increased expression of BCL2 protein]] which results in increased susceptibility to Erlotinib Hydrochloride (PMID 23894143)
- the compound inhibits the reaction [TNF protein results in increased expression of BCL2 mRNA] (PMID 20215516)
- the compound promotes the reaction [bicalutamide results in decreased expression of BCL2 protein] (PMID 28500234)
- bicalutamide promotes the reaction [the compound results in decreased expression of BCL2L1 protein] (PMID 28500234)
- [the compound binds to Polyethyleneimine] which results in decreased expression of BCL2L1 mRNA (PMID 25988281)
- the compound inhibits the reaction [TNF protein results in increased expression of BCL2L1 mRNA] (PMID 20215516)
- the compound promotes the reaction [bicalutamide results in decreased expression of BCL2L1 protein] (PMID 28500234)
- the compound inhibits the reaction [Erlotinib Hydrochloride results in increased expression of BCL2L2 protein] (PMID 23894143)
- [the compound inhibits the reaction [Erlotinib Hydrochloride results in increased expression of BCL2L2 protein]] which results in increased susceptibility to Erlotinib Hydrochloride (PMID 23894143)
- enzalutamide promotes the reaction [the compound results in decreased expression of BIRC5 protein] (PMID 25970160)
- the compound inhibits the reaction [IL6 protein results in increased expression of BIRC5 protein] (PMID 25970160)
- the compound inhibits the reaction [[Adenosine Triphosphate co-treated with lipopolysaccharide, E coli O55-B5] results in increased cleavage of CASP1 protein] (PMID 33524445)
- 7-methyl-5-(1-((3-(trifluoromethyl)phenyl)acetyl)-2,3-dihydro-1H-indol-5-yl)-7H-pyrrolo(2,3-d)pyrimidin-4-amine inhibits the reaction [the compound results in increased cleavage of CASP3 protein] (PMID 26917416)
- benzyloxycarbonyl-valyl-alanyl-aspartic acid inhibits the reaction [the compound results in increased cleavage of CASP3 protein] (PMID 21871175)
- [the compound binds to Polyethyleneimine] which results in increased expression of CASP3 mRNA (PMID 25988281)
- TP53 gene mutant form promotes the reaction [the compound results in increased cleavage of CASP3 protein] (PMID 30258081)
- WNT7A protein affects the reaction [the compound results in increased cleavage of CASP3 protein] (PMID 25174399)
- bicalutamide promotes the reaction [the compound results in increased expression of CASP7 protein modified form] (PMID 28500234)
- TP53 gene mutant form promotes the reaction [the compound results in increased cleavage of CASP9 protein] (PMID 30258081)
- the compound inhibits the reaction [IL6 protein results in increased expression of CCND1 mRNA] (PMID 26297436)
- the compound inhibits the reaction [TNF protein results in increased expression of CCND1 mRNA] (PMID 20215516)
- the compound promotes the reaction [bicalutamide results in decreased expression of CCND1 protein] (PMID 28500234)
- the compound inhibits the reaction [PIK3CA protein modified form results in increased expression of CCNE2 mRNA] (PMID 27542212)
- the compound inhibits the reaction [PIK3CA protein modified form results in decreased expression of CCNG2 mRNA] (PMID 27542212)
- CDC37 protein binds to and results in increased susceptibility to the compound analog (PMID 28284560)
- CTNNB1 protein inhibits the reaction [the compound results in increased expression of CDH1 protein] (PMID 35115509)
- the compound inhibits the reaction [[Lapatinib results in decreased susceptibility to Lapatinib] which results in decreased expression of CDH1 protein] (PMID 26643609)
- WNT7A protein affects the reaction [the compound results in increased expression of CDH1 protein] (PMID 25174399)
- the compound inhibits the reaction [TGFB1 protein results in increased expression of CDH12 protein] (PMID 36870549)
- the compound inhibits the reaction [[Lapatinib results in decreased susceptibility to Lapatinib] which results in increased expression of CDH2 protein] (PMID 26643609)
- TP53 gene mutant form inhibits the reaction [the compound results in increased expression of CDKN1A mRNA] (PMID 30258081)
- TP53 protein mutant form inhibits the reaction [the compound results in increased expression of CDKN1A mRNA] (PMID 30258081)
- the compound results in decreased phosphorylation of and affects the localization of CHUK protein (PMID 26116531)
- CTNNB1 protein inhibits the reaction [the compound results in decreased expression of COL1A1 protein] (PMID 35115509)
- Gemcitabine inhibits the reaction [the compound results in decreased expression of COL1A1 protein] (PMID 35115509)
- the compound inhibits the reaction [Gemcitabine results in decreased expression of COL1A1 protein] (PMID 35115509)
- the compound inhibits the reaction [PIK3CA protein modified form results in decreased expression of CSGALNACT1 mRNA] (PMID 27542212)
- Imatinib Mesylate promotes the reaction [the compound results in decreased expression of CTNNB1 protein] (PMID 27492973)
- the compound inhibits the reaction [CTNNB1 protein binds to CTNNBIP1 protein] (PMID 24534281)
- the compound inhibits the reaction [Lithium Chloride affects the localization of CTNNB1 protein] (PMID 24534281)
- the compound inhibits the reaction [TNF protein affects the localization of CTNNB1 protein] (PMID 27492973)
- the compound inhibits the reaction [WNT3A protein affects the localization of CTNNB1 protein] (PMID 27492973)
- the compound inhibits the reaction [WNT3A protein results in increased stability of CTNNB1 protein] (PMID 19772353)
- the compound promotes the reaction [Imatinib Mesylate results in decreased expression of CTNNB1 protein] (PMID 27492973)
- the compound results in decreased expression of and results in increased phosphorylation of CTNNB1 protein (PMID 35115509)
- the compound inhibits the reaction [TNFSF11 protein results in increased expression of CTSK mRNA] (PMID 26792726)
- the compound inhibits the reaction [PIK3CA protein modified form results in decreased expression of CXCL8 mRNA] (PMID 27542212)
- the compound promotes the reaction [CYP2C9 protein results in increased metabolism of Coumarins] (PMID 14557374)
- the compound inhibits the reaction [PIK3CA protein modified form results in increased expression of DSCC1 mRNA] (PMID 27542212)
- [3,4,5,3',4'-pentachlorobiphenyl co-treated with 2,4,5,2',4',5'-hexachlorobiphenyl co-treated with Atrazine co-treated with the compound co-treated with nonachlor co-treated with bisphenol S] inhibits the reaction [EGF protein binds to EGFR protein] (PMID 38185387)
- [3,4,5,3',4'-pentachlorobiphenyl co-treated with 2,4,5,2',4',5'-hexachlorobiphenyl co-treated with Atrazine co-treated with the compound co-treated with nonachlor co-treated with bisphenol S] inhibits the reaction [EGF protein results in increased phosphorylation of EGFR protein] (PMID 38185387)
- the compound inhibits the reaction [EGF protein binds to EGFR protein] (PMID 38185387)
- the compound inhibits the reaction [EGF protein results in increased expression of HIF1A mRNA] (PMID 30779072)
- the compound inhibits the reaction [EGF protein results in increased phosphorylation of STAT3 protein] (PMID 30779072)
- the compound results in increased expression of and results in increased phosphorylation of EIF2AK3 protein (PMID 26917416)
- the compound promotes the reaction [EIF4E protein binds to EIF4EBP1 protein] (PMID 19771169)
- the compound inhibits the reaction [MTOR protein results in increased phosphorylation of EIF4EBP1 protein] (PMID 19771169)
- the compound inhibits the reaction [PIK3CA protein modified form results in increased expression of ENDOD1 mRNA] (PMID 27542212)
- the compound inhibits the reaction [Oxygen deficiency results in increased expression of EPAS1 protein] (PMID 36318118)
- [the compound co-treated with bicalutamide] results in decreased expression of FKBP5 mRNA (PMID 28500234)
- HIPK2 protein inhibits the reaction [the compound inhibits the reaction [TGFB1 protein results in increased expression of FN1 mRNA]] (PMID 28318631)
- the compound inhibits the reaction [TGFB1 protein results in increased expression of FN1 mRNA] (PMID 28318631)
- the compound inhibits the reaction [TNFSF11 protein results in increased expression of FOS protein] (PMID 26792726)
- Imatinib Mesylate promotes the reaction [the compound results in decreased expression of FOXM1 protein] (PMID 27492973)
- the compound inhibits the reaction [TNF protein affects the localization of FOXM1 protein] (PMID 27492973)
- the compound promotes the reaction [Imatinib Mesylate results in decreased expression of FOXM1 protein] (PMID 27492973)
- the compound inhibits the reaction [Adenosine Triphosphate results in increased expression of FSCN1 mRNA] (PMID 29733962)
- the compound inhibits the reaction [PIK3CA protein modified form results in decreased expression of HBP1 mRNA] (PMID 27542212)
- the compound inhibits the reaction [PIK3CA protein modified form results in decreased expression of HEY1 mRNA] (PMID 27542212)
- N-(N-(3,5-difluorophenacetyl)alanyl)phenylglycine tert-butyl ester inhibits the reaction [the compound results in increased expression of HEY2 mRNA] (PMID 19160421)
- the compound inhibits the reaction [Oxygen deficiency results in increased expression of HIF1A protein] (PMID 36318118)
- HIPK2 protein inhibits the reaction [the compound inhibits the reaction [TGFB1 protein results in increased expression of VIM mRNA]] (PMID 28318631)
- HIPK2 protein inhibits the reaction [the compound inhibits the reaction [TGFB1 protein results in increased phosphorylation of SMAD3 protein]] (PMID 28318631)
- the compound inhibits the reaction [TGFB1 protein promotes the reaction [SMAD3 protein binds to HIPK2 promoter]] (PMID 28318631)
- the compound inhibits the reaction [TGFB1 protein results in increased expression of HIPK2 protein] (PMID 28318631)
- IGF1R protein affects the susceptibility to the compound (PMID 27497986)
- the compound inhibits the reaction [IL6 protein results in increased expression of IL12A mRNA] (PMID 26297436)
- the compound inhibits the reaction [[Adenosine Triphosphate co-treated with lipopolysaccharide, E coli O55-B5] results in increased expression of IL1B mRNA] (PMID 33524445)
- the compound inhibits the reaction [IL6 protein results in decreased susceptibility to enzalutamide] (PMID 25970160)
- the compound inhibits the reaction [IL6 protein results in increased expression of MYC protein] (PMID 25970160)
- the compound inhibits the reaction [IL6 protein results in increased expression of SOCS1A mRNA] (PMID 26297436)
- the compound inhibits the reaction [IL6 protein results in increased expression of TGFB1A mRNA] (PMID 26297436)
- the compound inhibits the reaction [IL6 protein results in increased phosphorylation of and results in increased activity of STAT3 protein] (PMID 25970160)
- the compound inhibits the reaction [TNFSF11 protein results in increased expression of ITGAV mRNA] (PMID 26792726)
- the compound inhibits the reaction [TNFSF11 protein results in increased expression of ITGB3 mRNA] (PMID 26792726)
- Acetylcysteine inhibits the reaction [Hydrogen Peroxide promotes the reaction [the compound results in increased phosphorylation of JUN protein]] (PMID 24750999)
- Acetylcysteine inhibits the reaction [the compound results in increased phosphorylation of JUN protein] (PMID 24750999)
- Hydrogen Peroxide promotes the reaction [the compound results in increased phosphorylation of JUN protein] (PMID 24750999)
- JUN protein affects the reaction [the compound results in increased cleavage of PARP1 protein] (PMID 24750999)
- enzalutamide promotes the reaction [the compound results in decreased expression of KLK3 protein] (PMID 25970160)
- [the compound co-treated with bicalutamide] results in decreased expression of KLK3 mRNA (PMID 28500234)
- the compound inhibits the reaction [Dihydrotestosterone results in increased expression of KLK3 mRNA] (PMID 28500234)
- the compound inhibits the reaction [Oxygen deficiency results in increased expression of LDHA mRNA] (PMID 36318118)
- the compound results in decreased expression of and results in decreased phosphorylation of LRP6 protein (PMID 24552774, 24736023)

Compound: Niclosamide (MeSH D009534)
